Organism: Chlorobium phaeobacteroides (strain BS1)

Sub-pathway: L-seryl-tRNA(Sec) from L-serine and tRNA(Sec)
Step 1 of 1: Serine--tRNA ligase, gene serS (Cphamn1_0825), UniProt B3ENZ9, EC 6.1.1.11
  tRNA(Ser) + L-serine + ATP = L-seryl-tRNA(Ser) + AMP + diphosphate + H(+) [RHEA:12292]
  tRNA(Sec) + L-serine + ATP = L-seryl-tRNA(Sec) + AMP + diphosphate + H(+) [RHEA:42580]
  Location: Cytoplasm
  Function: Catalyzes the attachment of serine to tRNA(Ser). Is also able to aminoacylate tRNA(Sec) with serine, to form the misacylated tRNA L-seryl-tRNA(Sec), which will be further converted into selenocysteinyl-tRNA(Sec).
  Evidence for the pathway: by sequence model

Pathway: selenocysteinyl-tRNA(Sec) biosynthesis (aminoacyl-trna biosynthesis) in Chlorobium phaeobacteroides (strain BS1).
